Reaction: H2O + 1,2-Dioleoyl-3-pyrenedecanol-rac-glycerol <-> sn-1,2-Dioleoylglycerol + 10-Pyren-1-yldecanoic acid (SABIO-RK)

Diutina rugosa: triacylglycerol lipase (EC 3.1.1.3). Source: Lpx1p is a peroxisomal lipase required for normal peroxisome morphology (PMID 18199283).
  H2O + 1,2-Dioleoyl-3-pyrenedecanol-rac-glycerol => 10-Pyren-1-yldecanoic acid + sn-1,2-Dioleoylglycerol
Saccharomyces cerevisiae: triacylglycerol lipase (EC 3.1.1.3), LDH1 (P38139). Source: Involvement of the Saccharomyces cerevisiae hydrolase Ldh1p in lipid homeostasis (PMID 21478434).
  H2O + 1,2-Dioleoyl-3-pyrenedecanol-rac-glycerol => sn-1,2-Dioleoylglycerol + 10-Pyren-1-yldecanoic acid; rate law Michaelis-Menten; recombinant; 37 °C; Vmax 1.78e-05 mol s^-1 g^-1, concentration(1,2-Dioleoyl-3-pyrenedecanol-rac-glycerol) 0 to 0.01 M, Km(1,2-Dioleoyl-3-pyrenedecanol-rac-glycerol) 0.003382 M
Saccharomyces cerevisiae: triacylglycerol lipase (EC 3.1.1.3), LPX1 (Q12405). Source: Lpx1p is a peroxisomal lipase required for normal peroxisome morphology (PMID 18199283).
  1,2-Dioleoyl-3-pyrenedecanol-rac-glycerol + H2O => 10-Pyren-1-yldecanoic acid + sn-1,2-Dioleoylglycerol